brd8b (ZFIN:ZDB-GENE-030722-10)
Organism: Danio rerio
Type: Gene Ontology causal activity model

Annotated activities:
- brd8b acts causally upstream of or within hematopoietic progenitor cell differentiation [PMID 24240475]